MNXR104894: reaction in the MetaNetX namespace

Reaction: Tetramycolyl hexaarabinoside (tdm1 + tdm4 + tre) (Mtb) + 2 H2O = alpha,alpha-trehalose + Trehalose dimycolate (alpha mycolate + methoxymycolate) + Trehalose dimycolate (alpha mycolate + methoxymycolate)
Not balanced or not checked.

The same reaction in each source database:
- BiGG TMHAS3: 2 H2O H2O + Tetramycolyl hexaarabinoside (tdm1 + tdm4 + tre) (Mtb) = Trehalose + Trehalose dimycolate (alpha mycolate + methoxymycolate) + Trehalose dimycolate (alpha mycolate + methoxymycolate)
